PPIF
Type: protein
Organism: Homo sapiens
Identifier: P30405
Protein name: Peptidyl-prolyl cis-trans isomerase F, mitochondrial

Curated causal relations that act on it:
1. AKT2 (RAC-beta serine/threonine-protein kinase) up-regulates the activity of PPIF by phosphorylation at Ser31 (LPAARACsKGSGDPS).
  Evidence (PMID 25650317; Homo sapiens, LN-229 cell): In turn, mitochondrial Akt2 phosphorylates Ser31 in cyclophilin D (CypD), a regulator of organelle functions. Akt2-phosphorylated CypD supports mitochondrial bioenergetics and opposes tumor cell death, conferring resistance to PI3K therapy.
2. GSK3B (Glycogen synthase kinase-3 beta) up-regulates the activity of PPIF by phosphorylation at Ser191 (IESFGSKsGRTSKKI).
  Evidence (PMID 32814770; Homo sapiens, HEK-293 cell): Phosphorylation of cyclophilin D at serine 191 regulates mitochondrial permeability transition pore opening and cell death after ischemia-reperfusion We conclude that CypD phosphorylation at S191 residue leads to its binding to OSCP and thus sensitizes mPTP opening for the subsequent cell death. Under baseline condition (WT group), the phosphorylation of CypD by a kinase (e.g. GSK3beta) at S191 induces its translocation to the OSCP, to favor mPTP opening and subsequent cell death at reperfusion.